Stat3 Signaling Pathway
Source: PathBank, through Pathway Commons. Organism: Homo sapiens.
The pairs below are inferred automatically from reactions and complexes. Any citations are for those, not for the pair itself.

Network:
JAK1 interacts with STAT3 [PMID 11722592, 11751884, 15284024, 25065853, 31462771].
MAPK1 interacts with STAT3 [PMID 11350938, 15979846].
MTOR interacts with STAT3 [PMID 10660304, 15522880, 23329839, 24931163].
STAT3 interacts with TYK2.

Genes (5): JAK1, MAPK1, MTOR, STAT3, TYK2